Organism: Homo sapiens

Ligands in cell-cell communication lists:
- PTGES (Prostaglandin E synthase): listed by OmniPath ligrecextra, Pavlicev 2017; PMID 34949672, 21508345
- PTGES2 (Prostaglandin E synthase 2): listed by OmniPath ligrecextra, Pavlicev 2017; PMID 34949672, 21508345
- PTGES3 (Prostaglandin E synthase 3): listed by OmniPath ligrecextra, Pavlicev 2017; PMID 34949672, 21508345
- Prostaglandin D2: listed by MEBOCOST, MetaLinksDB; metabolite receptor; metabolite activation
- Prostaglandin E2: listed by MEBOCOST, MetaLinksDB; metabolite receptor; metabolite activation; metabolite binding; score 998; PMID 17761898
- (-)-Morphine: listed by MetaLinksDB; metabolite binding; score 382
- 2-Arachidonyl Glycerol ether: listed by MetaLinksDB; metabolite binding; score 205
- AGT (Angiotensinogen): listed by NicheNet v1; predicted
- AVP (Vasopressin-neurophysin 2-copeptin): listed by NicheNet v1; predicted
- Acetaldehyde: listed by MetaLinksDB; metabolite binding; score 322
- Acetylcholine: listed by MetaLinksDB; metabolite activation; score 927
- Adenosine: listed by MetaLinksDB; metabolite binding; score 237
- Alfentanil: listed by MetaLinksDB; metabolite binding; score 273
- Amitriptyline: listed by MetaLinksDB; metabolite binding; score 286
- Amoxapine: listed by MetaLinksDB; metabolite binding; score 214
- Amphetamine: listed by MetaLinksDB; metabolite binding; score 275
- Anandamide: listed by MetaLinksDB; metabolite binding; score 211
- Bimatoprost: listed by MetaLinksDB; metabolite binding; score 827; metabolite activation
- CCK (Cholecystokinin): listed by NicheNet v1; predicted
- Carvedilol: listed by MetaLinksDB; metabolite binding; score 274
- Chlorpromazine: listed by MetaLinksDB; metabolite binding; score 267
- Ciprofloxacin: listed by MetaLinksDB; metabolite binding; score 282
- Clenbuterol: listed by MetaLinksDB; metabolite binding; score 276
- Cyclohexylamine: listed by MetaLinksDB; metabolite binding; score 307
- D-Mannose: listed by MetaLinksDB; metabolite binding; score 322
- Desipramine: listed by MetaLinksDB; metabolite binding; score 280
- Dopamine: listed by MetaLinksDB; metabolite binding; score 333
- EDN1 (Endothelin-1): listed by NicheNet v1; predicted
- EDN2 (Endothelin-2): listed by NicheNet v1; predicted
- EDN3 (Endothelin-3): listed by NicheNet v1; predicted
- F2 (Prothrombin): listed by NicheNet v1; predicted
- GAST (Gastrin): listed by NicheNet v1; predicted
- GCG (Pro-glucagon): listed by NicheNet v1; predicted
- GHRL (Appetite-regulating hormone): listed by NicheNet v1; predicted
- GNRH1 (Progonadoliberin-1): listed by NicheNet v1; predicted
- GRP (Gastrin-releasing peptide): listed by NicheNet v1; predicted
- Glycine: listed by MetaLinksDB; metabolite binding; score 283
- Guanosine diphosphate: listed by MetaLinksDB; metabolite binding; score 900
- HCRT (Hypocretin neuropeptide precursor): listed by NicheNet v1; predicted
- Histamine: listed by MetaLinksDB; metabolite binding; score 941; metabolite activation
- Iloprost: listed by MetaLinksDB; metabolite binding; score 800; metabolite activation
- Indomethacin: listed by MetaLinksDB; metabolite binding; score 799; metabolite inhibition
- Misoprostol: listed by MetaLinksDB; metabolite binding; score 711
- NMB (Neuromedin-B): listed by NicheNet v1; predicted
- NPFF (Pro-FMRFamide-related neuropeptide FF): listed by NicheNet v1; predicted
- NTS (Neurotensin/neuromedin N): listed by NicheNet v1; predicted
- Norepinephrine: listed by MetaLinksDB; metabolite binding; score 928
- Nortriptyline: listed by MetaLinksDB; metabolite binding; score 286
- OXT (Oxytocin-neurophysin 1 proprotein): listed by NicheNet v1; predicted
- Oxymetazoline: listed by MetaLinksDB; metabolite binding; score 270
- PA(16:0/16:0): listed by MetaLinksDB; metabolite binding; score 322
- PE(16:0/16:0): listed by MetaLinksDB; metabolite binding; score 322
- PGE2 (made or released through PTGES): listed by CellChatDB v2; Prostaglandin signalling; non-protein signaling; PMID 34949672, 21508345
- PGE2 (made or released through PTGES2): listed by CellChatDB v2; Prostaglandin signalling; non-protein signaling; PMID 34949672, 21508345
- PGE2 (made or released through PTGES3): listed by CellChatDB v2; Prostaglandin signalling; non-protein signaling; PMID 34949672, 21508345
- PMCH (Pro-MCH): listed by NicheNet v1; predicted
- PROK1 (Prokineticin-1): listed by NicheNet v1; predicted
- PTGDS (Prostaglandin-H2 D-isomerase): listed by Pavlicev 2017
- PTGIS (Prostacyclin synthase): listed by Pavlicev 2017
- PTGS2 (Prostaglandin G/H synthase 2): listed by Pavlicev 2017
- Palmitic acid: listed by MetaLinksDB; metabolite binding; score 945; metabolite activation
- Polyoxyethylene 40 monostearate: listed by MetaLinksDB; metabolite binding; score 287
- Prazosin: listed by MetaLinksDB; metabolite binding; score 366
- Prostaglandin E1: listed by MetaLinksDB; metabolite activation; metabolite binding; score 978
- Prostaglandin I2: listed by MetaLinksDB; metabolite activation
- ProstaglandinE2 (made or released through PTGES): listed by CellPhoneDB v5; Signaling by Prostaglandin; ligand-receptor
- ProstaglandinE2 (made or released through PTGES2): listed by CellPhoneDB v5; Signaling by Prostaglandin; ligand-receptor
- ProstaglandinE2 (made or released through PTGES3): listed by CellPhoneDB v5; Signaling by Prostaglandin; ligand-receptor
- QRFP (Orexigenic neuropeptide QRFP): listed by NicheNet v1; predicted
- Retinal: listed by MetaLinksDB; metabolite binding; score 322
- SAA1 (Serum amyloid A-1 protein): listed by NicheNet v1; predicted
- Serotonin: listed by MetaLinksDB; metabolite binding; score 928
- TBXAS1 (Thromboxane-A synthase): listed by Pavlicev 2017
- TRH (Pro-thyrotropin-releasing hormone): listed by NicheNet v1; predicted
- Tamsulosin: listed by MetaLinksDB; metabolite binding; score 376
- Thioproperazine: listed by MetaLinksDB; metabolite binding; score 275
- Thromboxane A2: listed by MetaLinksDB; metabolite inhibition; score 942
- Thymidine: listed by MetaLinksDB; metabolite binding; score 307
- Trazodone: listed by MetaLinksDB; metabolite binding; score 209
- Trehalose: listed by MetaLinksDB; metabolite binding; score 322
- UTS2 (Urotensin-2): listed by NicheNet v1; predicted
- UTS2B (Urotensin-2B): listed by NicheNet v1; predicted
- Uridine 5'-diphosphate: listed by MetaLinksDB; metabolite binding; score 917
- Valsartan: listed by MetaLinksDB; metabolite binding; score 417; metabolite activation
- XCL1 (Lymphotactin): listed by NicheNet v1; predicted
- XCL2 (Cytokine SCM-1 beta): listed by NicheNet v1; predicted
- beta-Ionone: listed by MetaLinksDB; metabolite binding; score 322

Receptor: PTGER1
Protein name: Prostaglandin E2 receptor EP1 subtype